# U2-associated protein SR140
KEGG ortholog K12842
Symbol: SR140

[Pathways]
- Spliceosome (map03040)

[Functional classification]
- KEGG Orthology (KO) > Brite Hierarchies > Protein families: genetic information processing > Spliceosome
- Spliceosome > Complex A > U2 snRNP components > U2 related factors
- Spliceosome > Complex B > U2 snRNP components > U2 related factors

[Genes in model organisms]
- Homo sapiens (human): U2SURP
- Mus musculus (house mouse): U2surp
- Drosophila melanogaster (fruit fly): CG9346
- Caenorhabditis elegans (nematode): sap-140
- Arabidopsis thaliana (thale cress): AT5G10800, RRC1
- Rattus norvegicus (rat): U2surp
- Danio rerio (zebrafish): zgc:163098, u2surp
- Oryza sativa japonica (Japanese rice): 4328504

[References]
- Will CL et al. Characterization of novel SF3b and 17S U2 snRNP proteins, including a human Prp5p homologue and an SF3b DEAD-box protein. EMBO J 21:4978-88 (2002) doi:10.1093/emboj/cdf480
